Curated chemical-gene interactions, Comparative Toxicogenomics Database
Organism: Poeciliopsis lucida

Effects on cell and tissue processes:
- the compound results in decreased cellular metabolic process, in Hepatocytes, Cell Line, Tumor (PMID 35608517)
- the compound affects cellular response to chemical stimulus, in Hepatocytes, Cell Line, Tumor, Intracellular Space (PMID 35608517)
- [the compound affects cellular response to chemical stimulus] which affects the metabolism of Tretinoin, in Hepatocytes, Cell Line, Tumor, Intracellular Space (PMID 35608517)
- [[the compound affects cellular response to chemical stimulus] which affects the metabolism of Tretinoin] which results in increased abundance of Alitretinoin, in Hepatocytes, Cell Line, Tumor, Intracellular Space (PMID 35608517)
- [the compound affects cellular response to chemical stimulus] which results in decreased metabolism of Tretinoin, in Hepatocytes, Cell Line, Tumor, Intracellular Space (PMID 35608517)
- [[the compound affects cellular response to chemical stimulus] which results in decreased metabolism of Tretinoin] which results in increased abundance of Tretinoin, in Hepatocytes, Cell Line, Tumor, Intracellular Space (PMID 35608517)
- [the compound affects cellular response to chemical stimulus] which results in increased abundance of Tretinoin, in Hepatocytes, Cell Line, Tumor, Intracellular Space (PMID 35608517)

Compound: Thiamethoxam (MeSH D000077922)
